6-Gingerol attenuates subarachnoid hemorrhage-induced early brain injury via GBP2/PI3K/AKT pathway in the rat model
6-Gingerol attenuates subarachnoid hemorrhage-induced early brain injury via GBP2/PI3K/AKT pathway in the rat model. Hui Tang, et al. Front Pharmacol. 2022;13:882121. PMC9453877, F8

A Schematic representation of signaling pathways showing that 6-gingerol alleviates neuronal apoptosis. GBP2 was up-regulated in SAH, which may promote SAH-induced neuronal apoptosis via inhibition of the PI3K/AKT pathway. However, 6-gingerol can inhibit GBP2-mediated neuronal apoptosis by reactivating the PI3K/AKT signaling post-SAH.
